Organism: Homo sapiens
Source: HGNC, mainclass

Members (6):
- CXCR1, CXCR2, CXCR3, CXCR4, CXCR5, CXCR6

Category: C-X-C motif chemokine receptors